Curated chemical-gene interactions, Comparative Toxicogenomics Database
Organism: Rattus norvegicus

Effects on cell and tissue processes:
- [daidzein affects amino acid metabolic process] which results in increased abundance of the compound, in Plasma (PMID 39954026)

Compound: 3-methoxytyrosine (MeSH C008404)
